Cbi(II) (cpd33817) in ModelSEED biochemistry

formula C48H72CoN11O8, charge 1, mass 990.096; SMILES CC1=C2[N]3[C@H]([C@H](CC(N)=O)[C@@]2(C)CCC(=O)NC[C@@H](C)O)[C@]2(C)[N+]4=C(C(C)=C5[N+]6=C(C=C7[N+](=C1[C@@H](CCC(N)=O)C7(C)C)[Co-2]364)[C@@H](CCC(N)=O)[C@]5(C)CC(N)=O)[C@@H](CCC(N)=O)[C@]2(C)CC(N)=O; InChIKey XPXNVUGKNFNAEQ-JFYQDRLCSA-P

Synonyms: cob(II)inamide

MetaCyc CPD-20903; ChEBI 141013

Formed in:
- H2O [inside] + ATP [inside] + Cbi(II) [outside] => ADP [inside] + Phosphate [inside] + H+ [inside] + Cbi(II) [inside] (rxn58836)
- H+ [outside] + Cbi(II) [outside] <=> H+ [inside] + Cbi(II) [outside] (rxn60767)
Consumed in:
- 2 ATP + Reduced-Flavoproteins + 2 Cbi(II) <=> H+ + 2 Triphosphate + 2 Adenosyl cobinamide + Oxidized-Flavoproteins (rxn42230, EC 2.5.1.17)
- RH + Cbi(II) <=> [corrinoid adenosyltranferase]-cob(II)inamide (rxn47961)
- 2 ATP + Reduced electron-transferring flavoprotein + 2 Cbi(II) <=> 3 H+ + 2 Triphosphate + 2 Adenosyl cobinamide + oxidized [electron-transfer flavoprotein] (rxn48927)
- Cbi(II) + apo-[corrinoid adenosyltransferase] <=> cob(II)inamide-[corrinoid adenosyltransferase] (rxn54340)
- 2 H2O + 2 ATP + Reduced electron-transferring flavoprotein + 2 Cbi(II) <=> 2 Phosphate + 2 PPi + 3 H+ + 2 Adenosyl cobinamide + oxidized [electron-transfer flavoprotein] (rxn56176)